MNXR154700: Arachidonate (N-C18:1) Transport by FATP

Reaction: (5Z,8Z,11Z,14Z)-eicosatetraenoyl-CoA [side 1] + diphosphate [side 1] + AMP [side 1] = (5Z,8Z,11Z,14Z)-eicosatetraenoate [side 2] + ATP [side 1] + CoA [side 1]
Mass and charge balanced. Transport between compartments.
Compounds:
- (5Z,8Z,11Z,14Z)-eicosatetraenoyl-CoA (MNXM1104493; chebi:57368), C41H62N7O17P3S, charge -4, SMILES CCCCC/C=C\C/C=C\C/C=C\C/C=C\CCCC(=O)SCCNC(=O)CCNC(=O)[C@H](O)C(C)(C)COP(=O)([O-])OP(=O)([O-])OC[C@H]1O[C@@H](N2C=NC3=C2N=CN=C3N)[C@H](O)[C@@H]1OP(=O)([O-])[O-]
- diphosphate (MNXM11; chebi:33019), HO7P2, charge -3, SMILES [H]OP(=O)([O-])OP(=O)([O-])[O-]
- AMP (MNXM728294; chebi:456215), C10H12N5O7P, charge -2, SMILES NC1=NC=NC2=C1N=CN2[C@@H]1O[C@H](COP(=O)([O-])[O-])[C@@H](O)[C@H]1O
- (5Z,8Z,11Z,14Z)-eicosatetraenoate (MNXM1107770; chebi:32395), C20H31O2, charge -1, SMILES CCCCC/C=C\C/C=C\C/C=C\C/C=C\CCCC(=O)[O-]
- ATP (MNXM3; chebi:30616), C10H12N5O13P3, charge -4, SMILES NC1=NC=NC2=C1N=CN2[C@@H]1O[C@H](COP(=O)([O-])OP(=O)([O-])OP(=O)([O-])[O-])[C@@H](O)[C@H]1O
- CoA (MNXM727276; chebi:57287), C21H32N7O16P3S, charge -4, SMILES CC(C)(COP(=O)([O-])OP(=O)([O-])OC[C@H]1O[C@@H](N2C=NC3=C2N=CN=C3N)[C@H](O)[C@@H]1OP(=O)([O-])[O-])[C@@H](O)C(=O)NCCC(=O)NCCS

The same reaction in each source database:
- BiGG ARACHDFATPtc (Arachidonate (N-C18:1) Transport by FATP): AMP C10H12N5O7P [cytosol] + Diphosphate [cytosol] + C20:4-CoA [cytosol] = ATP C10H12N5O13P3 [cytosol] + Coenzyme A [cytosol] + Arachidonic acid [extracellular]
- VMH ARACHDFATPtc: ATP [cytosol] + Coenzyme A [cytosol] + arachidonate [extracellular] => AMP [cytosol] + Diphosphate [cytosol] + arachidonoyl-CoA(4-) [cytosol]
